Drug: Pergolide mesylate (USP)
KEGG drug D00502
Also called: Pergolide mesilate (JAN); Permax (TN)

Properties
Formula: C19H26N2S. CH4SO3
Exact mass: 410.1698
Mol weight: 410.60

Efficacy
Antiparkinsonian, Dopamine receptor agonist

Targets
DRD1
DRD2

Pathways of the targets
Neuroactive ligand-receptor interaction (hsa04080)
Dopaminergic synapse (hsa04728)
Parkinson disease (hsa05012)

Class
Neuropsychiatric agent
DG01472  Dopamine agonist
DG01964  Ergot alkaloid
DG01967  Antiparkinson agent

Classification
Anatomical Therapeutic Chemical (ATC) classification > N NERVOUS SYSTEM > N04 ANTI-PARKINSON DRUGS > N04B DOPAMINERGIC AGENTS > N04BC Dopamine agonists > N04BC02 Pergolide
Therapeutic category of drugs in Japan > 1  Agents affecting nervous system and sensory organs > 11  Agents affecting central nervous system > 116  Antiparkinsonian agents > 1169  Others
Drug groups > Neuropsychiatric agent > DG01472  Dopamine agonist > DG00861  Pergolide
Drug groups > Neuropsychiatric agent > DG01964  Ergot alkaloid > DG00861  Pergolide
Drug groups > Neuropsychiatric agent > DG01967  Antiparkinson agent > DG00861  Pergolide
Drug classes > Neuropsychiatric agent > DG01967  Antiparkinson agent
Target-based classification of drugs > G Protein-coupled receptors > Rhodopsin family > Dopamine > DRD1
Target-based classification of drugs > G Protein-coupled receptors > Rhodopsin family > Dopamine > DRD2

Comment
Ergot alkaloid derivative
Therapeutic category: 1169
ATC code: N04BC02
Chemical structure group: DG00861
Product (DG00861): D00502<JP>

Cross-references
CAS: 66104-23-2
PubChem: 7847568
LigandBox: D00502
NIKKAJI: J394.691F
